flubendiamide
Insecta, Comparative Toxicogenomics Database, MeSH C508762

Effects on cell and tissue processes:
- flubendiamide results in increased positive regulation of ryanodine-sensitive calcium-release channel activity (PMID 25688713)
